Reaction: H(+) + ADP + [L-Glutamate:ammonia ligase (ADP-forming)] = Adenylyl-[L-glutamate:ammonia ligase (ADP-forming)] + phosphate
Mass and charge balanced.

The same reaction in each source database:
- KEGG: Adenylyl-[L-glutamate:ammonia ligase (ADP-forming)] + Orthophosphate <=> ADP + [L-Glutamate:ammonia ligase (ADP-forming)]

Names: [L-glutamate:ammonia ligase (ADP-forming)]-O4-(5'-adenylyl)-L-tyrosine:phosphate adenylyltransferase; [glutamine synthetase]-adenylyl-L-tyrosine phosphorylase
EC numbers: 2.7.7.89 ([glutamine synthetase]-adenylyl-L-tyrosine phosphorylase)
Source identifiers: KEGG R03474
MetaNetX MNXR148181
